Pathway: phospholipid metabolism
Organism: Brucella abortus biovar 1 (strain 9-941)

Class: Lipid metabolism

Member: Phosphate acyltransferase, gene plsX (BruAb1_0791), UniProt Q57DX5, EC 2.3.1.274
  a fatty acyl-[ACP] + phosphate = an acyl phosphate + holo-[ACP] [RHEA:42292]
  Location: Cytoplasm
  Function: Catalyzes the reversible formation of acyl-phosphate (acyl-PO(4)) from acyl-[acyl-carrier-protein] (acyl-ACP). This enzyme utilizes acyl-ACP as fatty acyl donor, but not acyl-CoA.
  Evidence for the pathway: by sequence model
Member: Glycerol-3-phosphate acyltransferase, gene plsY (BruAb2_0623), UniProt Q578A0, EC 2.3.1.275
  an acyl phosphate + sn-glycerol 3-phosphate = a 1-acyl-sn-glycero-3-phosphate + phosphate [RHEA:34075]
  Location: Cell inner membrane; Multi-pass membrane protein
  Function: Catalyzes the transfer of an acyl group from acyl-phosphate (acyl-PO(4)) to glycerol-3-phosphate (G3P) to form lysophosphatidic acid (LPA). This enzyme utilizes acyl-phosphate as fatty acyl donor, but not acyl-CoA or acyl-ACP.
  Evidence for the pathway: by sequence model
